Automatic matches of the figure's words to Homo sapiens gene names (unchecked): EGF, PTH, SMAD2, GSK3B, CTNNB1, RUNX2, ZEB2, ZEB1, EGFR

Caption: Signaling pathways related to RUNX2. RUNX2 has been involved with TGF-β pathway. Figure adapted from in reference (), in reference (), in reference (), in reference (), in reference () and in reference (). RUNX, runt-related transcription factor.
Paper: RUNX family: Oncogenes or tumor suppressors. Beatriz Andrea Otálora-Otálora, et al. Oncol Rep. 2019 Jul;42(1):3-19. PMC6549079, F4
Pathway figure: Signaling pathways related to RUNX2
